Curated chemical-gene interactions, Comparative Toxicogenomics Database
Organism: Bombus terrestris

Effects on cell and tissue processes:
- the compound results in increased negative regulation of brood size (PMID 16786494)

Compound: Diflubenzuron (MeSH D004132)
